Reaction: S-adenosyl-L-homocysteine (MNXM1102167) + 12-ethyl-8-isobutylbacteriochlorophyllide c (MNXM163642) + 3 H(+) (MNXM1) = S-adenosyl-L-methionine (MNXM1363767) + 12-Ethyl-8-isobutylbacteriochlorophyllide d (MNXM163108)
Mass and charge balanced.
Compounds:
- S-adenosyl-L-homocysteine (MNXM1102167; chebi:57856), C14H20N6O5S, charge 0, SMILES NC1=NC=NC2=C1N=CN2[C@@H]1O[C@H](CSCC[C@H]([NH3+])C(=O)[O-])[C@@H](O)[C@H]1O
- 12-ethyl-8-isobutylbacteriochlorophyllide c (MNXM163642; metacycM:CPD-18862), C37H40MgN4O4, charge -2, SMILES CCC1=C2C(=O)[CH-]C3=C2N2C1=CC1=N4C(=CC5=C([C@@H](C)O)C(C)=C6C(C)=C7[C@@H](C)[C@H](CCC(=O)[O-])C3=N7~[Mg]2~4N56)C(C)=C1CC(C)C
- H(+) (MNXM1; mnx:PROTON), H, charge 1, SMILES [H+]
- S-adenosyl-L-methionine (MNXM1363767; chebi:59789), C15H23N6O5S, charge 1, SMILES C[S+](CC[C@H]([NH3+])C(=O)[O-])C[C@H]1O[C@@H](N2C=NC3=C2N=CN=C3N)[C@H](O)[C@@H]1O
- 12-Ethyl-8-isobutylbacteriochlorophyllide d (MNXM163108; keggC:C21434), C36H40MgN4O4, charge 0, SMILES CCC1=C2C(=O)CC3=C2N2[Mg]N4C(=C(C)C(C(C)O)=C4/C=C4\N=C(/C=C/12)C(CC(C)C)=C4C)/C=C1\N=C3[C@@H](CCC(=O)O)[C@@H]1C

The same reaction in each source database:
- MetaCyc: S-adenosyl-L-methionine + 12-ethyl-8-isobutylbacteriochlorophyllide d => S-adenosyl-L-homocysteine + 12-ethyl-8-isobutylbacteriochlorophyllide c + H+

Names: bacteriochlorophyllide d C-20 methyltransferase
EC numbers: 2.1.1.333 (bacteriochlorophyllide d C-20 methyltransferase)
Source identifiers: MetaCyc RXN-17445
MetaNetX MNXR120920
